30S ribosomal protein S9 (rpsI, PA4432)

Organism: Pseudomonas aeruginosa PAO1
Location: Outer Membrane Vesicle
General function: translation
Specific function: structural constituent of ribosome

Gene Ontology
Component: ribosome
Function: structural constituent of ribosome
Process: translation